Regulon: Fur regulon
Species: Eubacterium eligens ATCC 27750
Database: RegPrecise 3
Biological process: Iron homeostasis
Effector: Iron ion, (Fe2+)
Regulator family: FUR
Regulator locus tag: EUBELI_00576
Regulog: Fur - Clostridia-3
Regulator type: Transcription factor
Regulation mode: repressor
Size: 8 genes in 3 operons
Method: comparative genomics reconstruction; positions are relative to the first gene's start codon

Regulated operons:
- feoB2. Site: ATTGAGAAGAATTATCAAT at -57 (score 5.8). Genes: feoB2 (EUBELI_20391): Ferrous iron transport protein B.
- BACPEC_03058-COG2217. Site: ATTGAGAAGATTTCTCAAT at -47 (score 5.7). Genes: BACPEC_03058 (EUBELI_00577): hypothetical protein; COG2217 (EUBELI_00578): Cation transporting ATPase.
- BACPEC_02635-feoA-feoB-EUBELI_00575-fur. Site: AATGAAAAACATTATCAAT at -1 (score 5.8). Genes: BACPEC_02635 (EUBELI_00572): hypothetical protein; feoA (EUBELI_00573): Ferrous iron transport protein A; feoB (EUBELI_00574): Ferrous iron transport protein B; EUBELI_00575: hypothetical protein; fur (EUBELI_00576): Transcriptional regulator for iron transport and metabolism, Fur family.
